Organism: Buchnera aphidicola subsp. Acyrthosiphon pisum (strain APS) (Acyrthosiphon pisum symbiotic bacterium)

Sub-pathway: (S)-tetrahydrodipicolinate from L-aspartate
Step 1 of 4: Bifunctional aspartokinase/homoserine dehydrogenase, gene thrA (BU194), UniProt P57290, EC 2.7.2.4, 1.1.1.3
  L-aspartate 4-semialdehyde + NADPH + H(+) => L-homoserine + NADP(+) [RHEA:15761]
  L-aspartate 4-semialdehyde + NADH + H(+) => L-homoserine + NAD(+) [RHEA:15757]
  L-aspartate + ATP => 4-phospho-L-aspartate + ADP [RHEA:23776]
  Cofactors: a metal cation
  Function: Bifunctional aspartate kinase and homoserine dehydrogenase that catalyzes the first and the third steps toward the synthesis of lysine, methionine and threonine from aspartate.
  Evidence for the pathway: by similarity
Step 2 of 4: Aspartate-semialdehyde dehydrogenase, gene asd (BU448), UniProt P57523, EC 1.2.1.11
  L-aspartate 4-semialdehyde + phosphate + NADP(+) = 4-phospho-L-aspartate + NADPH + H(+) [RHEA:24284]
  Function: Catalyzes the NADPH-dependent formation of L-aspartate-semialdehyde (L-ASA) by the reductive dephosphorylation of L-aspartyl-4-phosphate.
  Evidence for the pathway: by sequence model
Step 3 of 4: 4-hydroxy-tetrahydrodipicolinate synthase, gene dapA (BU096), UniProt P57197, EC 4.3.3.7
  L-aspartate 4-semialdehyde + pyruvate = (2S,4S)-4-hydroxy-2,3,4,5-tetrahydrodipicolinate + H2O + H(+) [RHEA:34171]
  Location: Cytoplasm
  Function: Catalyzes the condensation of (S)-aspartate-beta-semialdehyde [(S)-ASA] and pyruvate to 4-hydroxy-tetrahydrodipicolinate (HTPA).
  Evidence for the pathway: by sequence model
Step 4 of 4: 4-hydroxy-tetrahydrodipicolinate reductase, gene dapB (BU146), UniProt P57246, EC 1.17.1.8
  (S)-2,3,4,5-tetrahydrodipicolinate + NAD(+) + H2O = (2S,4S)-4-hydroxy-2,3,4,5-tetrahydrodipicolinate + NADH + H(+) [RHEA:35323]
  (S)-2,3,4,5-tetrahydrodipicolinate + NADP(+) + H2O = (2S,4S)-4-hydroxy-2,3,4,5-tetrahydrodipicolinate + NADPH + H(+) [RHEA:35331]
  Location: Cytoplasm
  Function: Catalyzes the conversion of 4-hydroxy-tetrahydrodipicolinate (HTPA) to tetrahydrodipicolinate.
  Evidence for the pathway: by sequence model

Sub-pathway: LL-2,6-diaminopimelate from (S)-tetrahydrodipicolinate (succinylase route)
Step 1 of 3: 2,3,4,5-tetrahydropyridine-2,6-dicarboxylate N-succinyltransferase, gene dapD (BU229), UniProt P57323, EC 2.3.1.117
  (S)-2,3,4,5-tetrahydrodipicolinate + succinyl-CoA + H2O = (S)-2-succinylamino-6-oxoheptanedioate + CoA [RHEA:17325]
  Location: Cytoplasm
  Evidence for the pathway: by sequence model
Step 2 of 3: Acetylornithine/succinyldiaminopimelate aminotransferase, gene argD (BU534), UniProt P57600, EC 2.6.1.11, 2.6.1.17
  N(2)-acetyl-L-ornithine + 2-oxoglutarate = N-acetyl-L-glutamate 5-semialdehyde + L-glutamate [RHEA:18049]
  N-succinyl-(2S,6S)-2,6-diaminopimelate + 2-oxoglutarate = (S)-2-succinylamino-6-oxoheptanedioate + L-glutamate [RHEA:11960]
  Cofactors: pyridoxal 5'-phosphate
  Location: Cytoplasm
  Evidence for the pathway: by sequence model
Step 3 of 3: Succinyl-diaminopimelate desuccinylase, gene dapE (BU095), UniProt P57196, EC 3.5.1.18
  N-succinyl-(2S,6S)-2,6-diaminopimelate + H2O = (2S,6S)-2,6-diaminopimelate + succinate [RHEA:22608]
  Cofactors: Zn(2+), Co(2+)
  Evidence for the pathway: by sequence model

Sub-pathway: DL-2,6-diaminopimelate from LL-2,6-diaminopimelate
Step 1 of 1: Diaminopimelate epimerase, gene dapF (BU589), UniProt P57649, EC 5.1.1.7
  (2S,6S)-2,6-diaminopimelate = meso-2,6-diaminopimelate [RHEA:15393]
  Location: Cytoplasm
  Function: Catalyzes the stereoinversion of LL-2,6-diaminopimelate (L,L-DAP) to meso-diaminopimelate (meso-DAP), a precursor of L-lysine and an essential component of the bacterial peptidoglycan.
  Evidence for the pathway: by sequence model

Sub-pathway: L-lysine from DL-2,6-diaminopimelate
Step 1 of 1: Diaminopimelate decarboxylase, gene lysA (BU438), UniProt P57513, EC 4.1.1.20
  meso-2,6-diaminopimelate + H(+) = L-lysine + CO2 [RHEA:15101]
  Cofactors: pyridoxal 5'-phosphate
  Evidence for the pathway: by sequence model

Pathway: L-lysine biosynthesis via DAP pathway (amino-acid biosynthesis) in Buchnera aphidicola subsp. Acyrthosiphon pisum (strain APS) (Acyrthosiphon pisum symbiotic bacterium).
